Pathway figure: Gene regulatory networks for cDC and pDC development
Paper: Dendritic Cell Development: A Choose-Your-Own-Adventure Story. Amanda J. Moore, et al. Adv Hematol. 2013;2013:949513. PMC3588201, F1
Candidate Homo sapiens genes, from OCR of the figure and alias matching: BATF3, BATF, FLT3, STAT3, IRF4, RELB, ID2, PDC, GFI1

Caption: Gene regulatory networks for cDC and pDC development. Shared gene regulation patterns in (a) and (b). PU.1 upregulates many factors important for DC development, including Id2, GM-CSFR, and Flt3L [, ]. The Flt3 pathway phosphorylates STAT3, which can upregulate/downregulate target genes []. (a) Gene regulation in cDCs. Id2 expression inhibits E2-2 via protein interaction. GM-CSFR phosphorylates STAT5, which can inhibit IRF-8 expression []. Batf3 upregulates E4BP4 []. Batf expression in CD8+ cDCs compensates for a lack of Batf3 []. E4BP4 negatively modulates IRF-4 expression []. (b) Gene regulation in pDCs. Ikaros upregulates Gfi1 [], which can inhibit Id2 expression [], allowing for E2-2 function. E2-2 binds to the promoter of Spi-B, IRF-7, and IRF-8 to upregulate gene expression []. A yet unidentified mechanism prevents the downstream events of GM-CSFR in pDCs, since STAT5 has been shown to downregulate IRF-8, which is required for pDC development. Proven interactions are indicated in solid bars. Hypothesized interactions are shown in dashed lines.
